Relations of Homo sapiens ATG4C in Comparative Toxicogenomics Database, through Pathway Commons
Gene-to-gene relations here were derived automatically, often by joining two papers through a shared chemical. They need not mean that one gene acts on the other.

ATG4C has its expression controlled by TNF [PMID 33609687].
ATG4C has its state changed by AQP7 [PMID 11972053, 32406909]; AQP9 [PMID 11972053, 19341753, 32406909]; AS3MT [PMID 28537708, 32406909]; CTSL [PMID 23968587, 32406909]; GSTO1 [PMID 16930657, 32406909]; PNP [PMID 12928150, 19248796, 32406909]; SLCO1B1 [PMID 16479312, 32406909].
ATG4C is affected by (-)-epigallocatechin 3-gallate [PMID 22079256]; 2,3,7,8-tetrachlorodibenzodioxine [PMID 21570461, 22574217, 24680724]; FR900359 [PMID 37730182]; N(alpha)-methyl-L-tryptophan [PMID 31054353]; S-(1,2-dichlorovinyl)-L-cysteine [PMID 35811015]; aristolochic acid A [PMID 33212167]; arsenite(3-) [PMID 32406909]; benzo[a]pyrene [PMID 27901495]; clorgyline [PMID 19691856]; copper(II) sulfate [PMID 19549813]; dibenz[a,h]anthracene [PMID 16269432]; dicrotophos [PMID 28302478]; disodium selenite [PMID 18175754]; lipopolysaccharide [PMID 35811015]; potassium chromate [PMID 22079256]; trovafloxacin [PMID 33609687]; valproic acid [PMID 29154799].
ATG4C is in a complex with G3BP1.